Vesicular glutamate transporter 3 (gene SLC17A8, UniProt Q8NDX2, HMDBP03945, locus 12q23.1); also called Solute carrier family 17 member 8, VGluT3

Organism: Homo sapiens
Location: Cytoplasmic vesicle; Membrane; Multi-pass membrane protein (Potential); secretory vesicle; Cell junction; synapse; synaptosome; synaptic vesicle membrane
General function: Involved in transmembrane transport
Specific function: Mediates the uptake of glutamate into synaptic vesicles at presynaptic nerve terminals of excitatory neural cells. May also mediate the transport of inorganic phosphate.
Domains: MFS_1 (PF07690)

Associated metabolites:
Sodium

Pathways:
Glutamatergic synapse (map04724); Nicotine addiction (map05033); Retrograde endocannabinoid signaling (map04723); Synaptic vesicle cycle (map04721)

Gene Ontology:
Biological process: neurotransmitter transport; transmembrane transport; sensory perception of sound; ion transport; sodium ion transport
Cellular component: synaptic vesicle membrane; integral to membrane; cell junction; neuron projection
Molecular function: L-glutamate transmembrane transporter activity; symporter activity
Process: transmembrane transport; transport; establishment of localization

References:
PMID 14702039, PMID 15489334, PMID 12151341, PMID 18674745